Pathway figure: Biofilm life cycle and HGT
Paper: Biofilms: hot spots of horizontal gene transfer (HGT) in aquatic environments, with a focus on a new HGT mechanism. Kimihiro Abe, et al. FEMS Microbiol Ecol. 2020 May;96(5):fiaa031. PMC7189800, F1

Caption: Biofilm life cycle and HGT. The typical life cycle of biofilms includes attachment to surfaces, microcolony formation, maturation and detachment. MGE-encoded factors and MVs enhance attachment and cell aggregation at the early stages of biofilm formation. Degradation of the biofilm matrix by phages facilitates cell detachment. ARGs can be distributed via three classical mechanisms: conjugation, natural transformation and phage transduction (and ASEN), and two candidates for new HGT mechanisms: MVs and nanotube (denoted as new candidate) in biofilms. Examples of ARGs transferred through each pathway are shown with the respective references. DNA is depicted by red lines and circles.
